Organism: Saccharomyces cerevisiae (strain ATCC 204508 / S288c) (Baker's yeast)

Member: Succinate-semialdehyde dehydrogenase [NADP(+)], gene UGA2 (YBR006W), UniProt P38067, EC 1.2.1.16
  succinate semialdehyde + NAD(+) + H2O = succinate + NADH + 2 H(+) [RHEA:13217] PMID:25092794
  succinate semialdehyde + NADP(+) + H2O = succinate + NADPH + 2 H(+) [RHEA:13213] PMID:25092794
  Regulation: Inhibited by AMP, ADP anf ATP.
  Location: Cytoplasm
  Function: Catalyzes the oxidation of succinate semialdehyde to succinate. Can utilize both NAD(+) or NADP(+) as a coenzyme, but has a 2.5-fold lower activity with NADP(+) than with NAD(+) (PubMed:25092794). Functions in a gamma-aminobutyrate (GABA) degradation pathway that allows growth utilizing GABA as a nitrogen source (PubMed:3888627). Functions in the GABA shunt, which allows to bypass 2 reactions in the TCA cycle by removing alpha-ketoglutarate from the cycle and feeding succinate and NADH back into the cycle (Probable).
  Evidence for the pathway: curator inference (PMID:3888627)

Pathway: 4-aminobutanoate degradation (amino-acid degradation) in Saccharomyces cerevisiae (strain ATCC 204508 / S288c) (Baker's yeast).
